Caption: c-Src and PDGFR are connected functionally to each other and provide links to cell-cycle regulators in Gq-coupled 5-HT2B receptor mitogenic signaling. c-Src either acts alone to control cyclin E induction or in concert with a RTK PDGFR to induce cyclin D1 expression via the ERK/MAPK pathway. This action raises the level of pRb phosphorylation and triggers cell-cycle progression.
Paper: 5-Hydroxytryptamine 2B receptor regulates cell-cycle  progression: Cross-talk with tyrosine kinase pathways. Canan G. Nebigil, et al. Proc Natl Acad Sci U S A. 2000 Mar 14;97(6):2591-2596. PMC15973, F7
Pathway figure: c-Src and PDGFR are connected functionally to each other and provide  links to cell-cycle regulators in Gq-coupled 5-HT2B  receptor mitogenic signaling
